Regulog: GabR - Burkholderia
Species: Burkholderia
Database: RegPrecise 3
Biological process: Gamma-aminobutyrate utilization
Effector: Gamma-aminobutyric acid
Regulator family: GntR/MocR
Regulator type: Transcription factor
Genomes: Burkholderia mallei ATCC 23344 (5 genes); Burkholderia xenovorans LB400 (6 genes); Burkholderia vietnamiensis G4 (6 genes); Burkholderia pseudomallei K96243 (6 genes); Burkholderia cepacia AMMD (6 genes); Burkholderia phymatum STM815 (8 genes); Burkholderia sp. 383 (6 genes); Burkholderia glumae BGR1 (2 genes)
Most common sites: TTGGCTC-(16)-ATGGCTC-(9)-GAGCCAA, GTGGTTC-(16)-ATGGTTC-(9)-GAACCGT, GTGGTCC-(16)-ATGGTTC-(9)-GAACCGT, GTGGTCC-(16)-ATGGTTC-(9)-GGACCGT, ATGGCTC-(16)-GTGGCTC-(9)-GAGCCGT

Regulated gene orthologs, most conserved first:
- gabT (Gamma-aminobutyrate:alpha-ketoglutarate aminotransferase (EC 2.6.1.19)): 8 of 8 genomes (BMAA1480, Bxe_B0834, Bcep1808_3589, BPSS0281, Bamb_4711, Bphy_4618, Bcep18194_B0280, bglu_2g03380)
- gabD (Succinate-semialdehyde dehydrogenase [NADP+] (EC 1.2.1.16)): 8 of 8 genomes (BMAA1481, Bxe_B0833, Bcep1808_3590, BPSS0280, Bamb_4712, Bphy_4617, Bcep18194_B0279, bglu_2g03370)
- gbtA (Predicted gamma-aminobutyrate ABC transporter, ATP-binding component): 7 of 8 genomes (BMAA0431, Bxe_B2933, Bcep1808_4395, BPSS1738, Bamb_3296, Bphy_4321, Bcep18194_B2170)
- gbtD (Predicted gamma-aminobutyrate ABC transporter, periplasmic binding protein): 7 of 8 genomes (BMAA0432, Bxe_B2932, Bcep1808_4396, BPSS1737, Bamb_3297, Bphy_4322, Bcep18194_B2169)
- gbtB (Predicted gamma-aminobutyrate ABC transporter, permease component): 7 of 8 genomes (BMAA0433, Bxe_B2931, Bcep1808_4397, BPSS1736, Bamb_3298, Bphy_4323, Bcep18194_B2168)
- gbtC (Predicted gamma-aminobutyrate ABC transporter, permease component): 6 of 8 genomes (Bxe_B2930, Bcep1808_4398, BPSS1735, Bamb_3299, Bphy_4324, Bcep18194_B2167)
